Relations of Homo sapiens CATIP-AS1 in Comparative Toxicogenomics Database, through Pathway Commons
Pathway Commons computed the links between genes from records about chemicals. Many just mean that two genes share a chemical or a treatment in the cited papers.

CATIP-AS1 controls expression of CATIP [PMID 33656867].
CATIP-AS1 is affected by hydroxyl [PMID 33656867]; ozone [PMID 33656867].